COL3A1: pathway-derived functional interactions
Reactome functional interaction network. Organism: Homo sapiens.

- COL3A1 acts on [catalysis, same complex] FYN.
- COL3A1 is acted on by [activation, catalysis] PCOLCE.
- COL3A1 is acted on by [activation] PCOLCE2.
- COL3A1 is acted on by [catalysis, same complex, shared input] P4HB, PTK2, PTK2B.
- COL3A1 is acted on by [catalysis] ADAMTS14, ADAMTS2, ADAMTS3, BMP1, CRTAP, P3H1, P4HA1, P4HA2, P4HA3, PPIB, TLL1.
- COL3A1 is acted on by [expression control] CTCF, EP300, SMAD3.
- COL3A1 is functionally linked, without direction, to [same complex, shared input] ACTB, ACTBL2, ACTG1, ACTN1, ACTN2, ACTN4, CAV1, DMBT1, FLNA, FLNB, ITGA1, ITGA10, ITGA11, ITGA2, ITGA2B, ITGA3, ITGA4, ITGA5, ITGA6, ITGA7, ITGA8, ITGA9, ITGAD, ITGAE, ITGAL, ITGAM, ITGAV, ITGAX, ITGB1, ITGB2, ITGB4, ITGB5, ITGB6, ITGB7, ITGB8, ITGBL1, MSR1, SERPINH1, VCL.
- COL3A1 is functionally linked, without direction, to [same complex] FN1, LAMA1, LAMA2, LAMA3, LAMA4, LAMA5, LAMB1, LAMB2, LAMB3, LAMB4, LAMC1, LAMC2, LAMC3, NTN4.
- COL3A1 is functionally linked, without direction, to [shared input] LIMS1, PARVA, PARVB.